Equation: a beta-D-galactofuranoside + UDP-alpha-D-galactofuranose = a beta-D-Galf-(1->5)-beta-D-galactofuranoside + UDP + H(+)
Left side:
- a beta-D-galactofuranoside [β-D-galactofuranosides]: CHEBI:231865; formula C6H11O6R, charge 0; SMILES [1*]O[C@@H]1O[C@@H]([C@H](O)CO)[C@H](O)[C@H]1O
- UDP-alpha-D-galactofuranose [UDP-α-D-galactofuranose(2−)]: CHEBI:66915; formula C15H22N2O17P2, charge -2; SMILES O=c1ccn([C@@H]2O[C@H](COP(=O)([O-])OP(=O)([O-])O[C@H]3O[C@@H]([C@H](O)CO)[C@H](O)[C@H]3O)[C@@H](O)[C@H]2O)c(=O)[nH]1
Right side:
- a beta-D-Galf-(1->5)-beta-D-galactofuranoside [β-D-Galf-(1→5)-β-D-galactofuranosides]: CHEBI:231866; formula C12H21O11R, charge 0; SMILES *O[C@@H]1O[C@@H]([C@@H](CO)O[C@@H]2O[C@@H]([C@H](O)CO)[C@H](O)[C@H]2O)[C@H](O)[C@H]1O
- UDP [UDP(3−)]: CHEBI:58223; formula C9H11N2O12P2, charge -3; SMILES O=c1ccn([C@@H]2O[C@H](COP(=O)([O-])OP(=O)([O-])[O-])[C@@H](O)[C@H]2O)c(=O)[nH]1
- H(+) [hydron]: CHEBI:15378; formula H, charge 1; SMILES [H+]
Reaction SMILES (left to right): [1*]O[C@@H]1O[C@@H]([C@H](O)CO)[C@H](O)[C@H]1O.[H][C@@]1([C@H](O)CO)O[C@H](OP(=O)([O-])OP(=O)([O-])OC[C@H]2O[C@@H](N3C=CC(=O)NC3=O)[C@H](O)[C@@H]2O)[C@H](O)[C@H]1O>>*O[C@@H]1O[C@@]([H])([C@@H](CO)O[C@@H]2O[C@@]([H])([C@H](O)CO)[C@H](O)[C@H]2O)[C@H](O)[C@H]1O.O=C1C=CN([C@@H]2O[C@H](COP(=O)([O-])OP(=O)([O-])[O-])[C@@H](O)[C@H]2O)C(=O)N1.[H+]
Status: approved, chemically balanced.

Literature: PMID:31941812, PMID:28369326, PMID:24118544

Enzyme classification: EC 2.4.1.398, beta-galactofuranoside beta-1,5-galactofuranosyltransferase
Cross-references: MetaCyc RXN-24458; KEGG R13372
Rhea entry RHEA:81363.
